A biochemical reaction

Equation
Aceneuramate <=> N-Acetyl-D-mannosamine + Pyruvate

Compounds
- Pyruvate (C00022, C3H4O3)
- N-Acetyl-D-mannosamine (C00645, C8H15NO6)
- Aceneuramate (C22382, C11H19NO9)

Substrate-product pairs
- Pyruvate / Aceneuramate (RC00307)
- N-Acetyl-D-mannosamine / Aceneuramate (RC03560)

This reaction is aceneuramate pyruvate-lyase (N-acetyl-D-mannosamine-forming).
KEGG reaction R12768

Enzymes
- N-acetylneuraminate lyase (EC 4.1.3.3)

Orthologs
- N-acetylneuraminate lyase (nanA, NPL, K01639): human NPL; E. coli nanA
